Variant: CFP mutation
KEGG variant 5199v1, Homo sapiens
Type: Loss of function
Gene: CFP  complement factor properdin

## Variations
  mutations; OmimVar: 300383

## Networks
  Complement cascade (nt06513)

## Diseases
  Alternative complement pathway component defects (H00104)

## References
  Westberg J et al. Sequence-based analysis of properdin deficiency: identification of point mutations in two phenotypic forms of an X-linked immunodeficiency. Genomics 29:1-8 (1995) PMID:8530058
  Fredrikson GN et al. Molecular characterization of properdin deficiency type III: dysfunction produced by a single point mutation in exon 9 of the structural gene causing a tyrosine to aspartic acid interchange. J Immunol 157:3666-71 (1996) PMID:8871668
